MNXR201710: methoxylated aromatic compound--corrinoid protein Co-methyltransferase

Reaction: 3,4-dihydroxybenzoate + methyl-Co(III)-[methoxylated-aromatic-compound-specific corrinoid protein] = Co(I)-[methoxylated-aromatic-compound-specific corrinoid protein] + 3-hydroxy-4-methoxybenzoate
Not balanced or not checked.
EC numbers: 2.1.1.382 (methoxylated aromatic compound--corrinoid protein Co-methyltransferase)

The same reaction in each source database:
- Rhea 72331: 3-hydroxy-4-methoxybenzoate + Co(I)-[methoxylated-aromatic-compound-specific corrinoid protein] + H(+) = methyl-Co(III)-[methoxylated-aromatic-compound-specific corrinoid protein] + 3,4-dihydroxybenzoate
